A compound

[Properties]
  Formula: C48H78N7O19P3S
  Exact mass: 1181.4286
  Mol weight: 1182.16

[Reactions]
  3alpha,7alpha-Dihydroxy-5beta-cholestanoyl-CoA + FAD <=> this compound + FADH2 (R04547, EC 1.3.99.-)
  this compound + H2O <=> (24R,25R)-3alpha,7alpha,24-Trihydroxy-5beta-cholestanoyl-CoA (R04809, EC 4.2.1.107)
  (25S)-3alpha,7alpha-Dihydroxy-5beta-cholestanoyl-CoA + Acceptor <=> this compound + Reduced acceptor (R08740, EC 1.17.99.3)

[Pathways]
  Primary bile acid biosynthesis (map00120)
  Metabolic pathways (map01100)

[Modules]
  Bile acid biosynthesis, cholesterol => cholate/chenodeoxycholate (M00104)
  beta-Oxidation, peroxisome, tri/dihydroxycholestanoyl-CoA => choloyl/chenodeoxycholoyl-CoA (M00862)

[Classification]
  Lipids > ST  Sterol lipids > ST04 Bile acids and derivatives > ST0403 C27 bile acids, alcohols, and derivatives

This compound is (24E)-3alpha,7alpha-Dihydroxy-5beta-cholest-24-enoyl-CoA.
KEGG compound C05447
Also called: (24E)-3alpha,7alpha-Dihydroxy-5beta-cholest-24-en-26-oyl-CoA

[Cross-references]
  PubChem: 7809
  ChEBI: 27393
  NIKKAJI: J2.755.897F
